molybdopterin synthase sulfurtransferase
Rhea reaction RHEA:48612

Enzyme classification: EC 2.8.1.11, molybdopterin synthase sulfurtransferase
Equation: [molybdopterin-synthase sulfur-carrier protein]-C-terminal Gly-Gly-AMP + S-sulfanyl-L-cysteinyl-[cysteine desulfurase] + AH2 = [molybdopterin-synthase sulfur-carrier protein]-C-terminal-Gly-aminoethanethioate + L-cysteinyl-[cysteine desulfurase] + A + AMP + 2 H(+)
Left side:
- [molybdopterin-synthase sulfur-carrier protein]-C-terminal Gly-Gly-AMP: GENERIC:12159; reactive part C-terminal Gly-Gly-AMP (CHEBI:90618)
- S-sulfanyl-L-cysteinyl-[cysteine desulfurase]: GENERIC:12157; reactive part S-sulfanyl-L-cysteine residue (CHEBI:61963)
- AH2 [hydrogen donor]: CHEBI:17499; formula H2R, charge 0; SMILES [H]*[H]
Right side:
- [molybdopterin-synthase sulfur-carrier protein]-C-terminal-Gly-aminoethanethioate: GENERIC:19907; reactive part C-terminal N-glycylaminoethanethioate residue (CHEBI:232372)
- L-cysteinyl-[cysteine desulfurase]: GENERIC:12158; reactive part L-cysteine residue (CHEBI:29950)
- A [hydrogen acceptor]: CHEBI:13193; formula R, charge 0; SMILES *
- AMP [adenosine 5'-monophosphate(2−)]: CHEBI:456215; formula C10H12N5O7P, charge -2; SMILES Nc1ncnc2c1ncn2[C@@H]1O[C@H](COP(=O)([O-])[O-])[C@@H](O)[C@H]1O
- 2 x H(+) [hydron]: CHEBI:15378; formula H, charge 1; SMILES [H+]
Reaction SMILES (left to right): *NCC(=O)NCC(=O)OP(=O)([O-])OC[C@H]1O[C@@H](N2C=NC3=C2N=CN=C3N)[C@H](O)[C@@H]1O.*N[C@@H](CSS)C(*)=O.[H]*[H]>>*NCC(=O)NCC(=O)[S-].*N[C@@H](CS)C(*)=O.*.NC1=NC=NC2=C1N=CN2[C@@H]1O[C@H](COP(=O)([O-])[O-])[C@@H](O)[C@H]1O.[H+].[H+]
Status: approved, chemically balanced.
Gene Ontology function: GO:0061604 molybdopterin-synthase sulfurtransferase activity
Cross-references: EcoCyc RXN-12473; MetaCyc RXN-12473

Enzymes curated in Swiss-Prot (38 proteins, 36 organisms):
- Homo sapiens (Human): MOCS3, Adenylyltransferase and sulfurtransferase MOCS3 (O95396; experimental; PMID:15073332, PMID:17459099, PMID:18650437, PMID:22453920)
- Aedes aegypti (Yellowfever mosquito) (Culex aegypti): AAEL004607, Adenylyltransferase and sulfurtransferase MOCS3 (Q17CA7; by sequence model)
- Anopheles gambiae (African malaria mosquito): AGAP001737, Adenylyltransferase and sulfurtransferase MOCS3 (Q7PY41; by sequence model)
- Arabidopsis thaliana (Mouse-ear cress): MOCS3, Adenylyltransferase and sulfurtransferase MOCS3 (Q9ZNW0; by sequence model)
- Aspergillus clavatus (strain ATCC 1007 / CBS 513.65 / DSM 816 / NCTC 3887 / NRRL 1 / QM 1276 / 107): uba4, Adenylyltransferase and sulfurtransferase uba4 (A1CAZ7; by sequence model)
- Aspergillus fischeri (strain ATCC 1020 / DSM 3700 / CBS 544.65 / FGSC A1164 / JCM 1740 / NRRL 181 / WB 181) (Neosartorya fischeri): uba4, Adenylyltransferase and sulfurtransferase uba4 (A1DED8; by sequence model)
- Aspergillus fumigatus (strain ATCC MYA-4609 / CBS 101355 / FGSC A1100 / Af293) (Neosartorya fumigata): uba4, Adenylyltransferase and sulfurtransferase uba4 (Q4WV19; by sequence model)
- Aspergillus fumigatus (strain CBS 144.89 / FGSC A1163 / CEA10) (Neosartorya fumigata): uba4, Adenylyltransferase and sulfurtransferase uba4 (B0Y0P7; by sequence model)
- Aspergillus nidulans (strain FGSC A4 / ATCC 38163 / CBS 112.46 / NRRL 194 / M139) (Emericella nidulans): uba4, Adenylyltransferase and sulfurtransferase uba4 (O59954; by sequence model)
- Aspergillus niger (strain ATCC MYA-4892 / CBS 513.88 / FGSC A1513): uba4, Adenylyltransferase and sulfurtransferase uba4 (A2R3H4; by sequence model)
- Aspergillus oryzae (strain ATCC 42149 / RIB 40) (Yellow koji mold): uba4, Adenylyltransferase and sulfurtransferase uba4 (Q2TWN3; by sequence model)
- Aspergillus terreus (strain NIH 2624 / FGSC A1156): uba4, Adenylyltransferase and sulfurtransferase uba4 (Q0CFD4; by sequence model)
- Bos taurus (Bovine): MOCS3, Adenylyltransferase and sulfurtransferase MOCS3 (A1A4L8; by sequence model)
- Caenorhabditis briggsae: moc-3, Adenylyltransferase and sulfurtransferase MOCS3 (A8WRE3; by sequence model)
- Caenorhabditis elegans: moc-3, Adenylyltransferase and sulfurtransferase MOCS3 (O44510; by sequence model)
- Culex quinquefasciatus (Southern house mosquito) (Culex pungens): CPIJ001621, Adenylyltransferase and sulfurtransferase MOCS3 (B0W377; by sequence model)
- Danio rerio (Zebrafish) (Brachydanio rerio): mocs3, Adenylyltransferase and sulfurtransferase MOCS3 (Q8AWD2; by sequence model)
- Dictyostelium discoideum (Social amoeba): mocs3, Adenylyltransferase and sulfurtransferase MOCS3 (Q55FS0; by sequence model)
- Drosophila ananassae (Fruit fly): Uba4, Adenylyltransferase and sulfurtransferase MOCS3 (B3MLX7; by sequence model)
- Drosophila grimshawi (Hawaiian fruit fly) (Idiomyia grimshawi): Uba4, Adenylyltransferase and sulfurtransferase MOCS3 (B4JBC4; by sequence model)
- Drosophila melanogaster (Fruit fly): Mocs3, Adenylyltransferase and sulfurtransferase MOCS3 (Q9VLJ8; by sequence model)
- Drosophila mojavensis (Fruit fly): Uba4, Adenylyltransferase and sulfurtransferase MOCS3 (B4KI53; by sequence model)
- Drosophila persimilis (Fruit fly): Uba4, Adenylyltransferase and sulfurtransferase MOCS3 (B4GKQ3; by sequence model)
- Drosophila pseudoobscura pseudoobscura (Fruit fly): GA24966, Adenylyltransferase and sulfurtransferase MOCS3-1 (B5DS72; by sequence model); GA12041, Adenylyltransferase and sulfurtransferase MOCS3-2 (Q29PG5; by sequence model)
- Drosophila sechellia (Fruit fly): Uba4, Adenylyltransferase and sulfurtransferase MOCS3 (B4HYP0; by sequence model)
- Drosophila virilis (Fruit fly): Uba4, Adenylyltransferase and sulfurtransferase MOCS3 (B4LRB9; by sequence model)
- Drosophila willistoni (Fruit fly): Uba4, Adenylyltransferase and sulfurtransferase MOCS3 (B4N7R4; by sequence model)
- Drosophila yakuba (Fruit fly): Uba4, Adenylyltransferase and sulfurtransferase MOCS3 (B4NXF7; by sequence model)
- Mus musculus (Mouse): Mocs3, Adenylyltransferase and sulfurtransferase MOCS3 (A2BDX3; by sequence model)
- Ogataea parapolymorpha (strain ATCC 26012 / BCRC 20466 / JCM 22074 / NRRL Y-7560 / DL-1) (Yeast) (Hansenula polymorpha): UBA4, Adenylyltransferase and sulfurtransferase uba4 (W1QET1; by similarity)
- Oryza sativa subsp. japonica (Rice): MOCS3, Adenylyltransferase and sulfurtransferase MOCS3 (A3ACF3; by sequence model)
- Pyricularia oryzae (strain 70-15 / ATCC MYA-4617 / FGSC 8958) (Rice blast fungus) (Magnaporthe oryzae): UBA4, Adenylyltransferase and sulfurtransferase uba4 (A4RPM5; by sequence model)
- Sclerotinia sclerotiorum (strain ATCC 18683 / 1980 / Ss-1) (White mold) (Whetzelinia sclerotiorum): uba4, Adenylyltransferase and sulfurtransferase uba4 (A7F582; by sequence model)
- Sus scrofa (Pig): MOCS3, Adenylyltransferase and sulfurtransferase MOCS3 (A5GFZ6; by sequence model)
- Xenopus laevis (African clawed frog): mocs3, Adenylyltransferase and sulfurtransferase MOCS3 (Q58E95; by sequence model)
- Zea mays (Maize): MOCS3-2, Adenylyltransferase and sulfurtransferase MOCS3-2 (B4FAT0; by sequence model); MOCS3-1, Adenylyltransferase and sulfurtransferase MOCS3-1 (B6TNK6; by sequence model)

Literature: PMID:19798741, PMID:15910006, PMID:11290749, PMID:21856748
